Regulon: AfrR regulon
Organism: Brucella melitensis 16M
Source: RegPrecise 3
Regulator type: Transcription factor
Regulation mode: repressor
Size: 12 genes in 2 operons
Method: comparative genomics reconstruction; positions are relative to the first gene's start codon
Biological process: 1,5-Anhydro-d-Fructose utilization
Regulator family: LacI
Regulator locus tag: BMEI0019
Regulog: AfrR - Rhizobiales

Regulated operons:
- afrR-afr-ydiF-crt-crt-aldh-BMEI0025-fabG-BMEI0027-BMEI0028-BMEI0029. Site: AGTTTAGAACGTTCCAAATG at -154 (score 5.9). Genes: afrR (BMEI0019): Transcriptional regulator for 1,5-Anhydro-d-Fructose utilization, LacI family; afr (BMEI0020): 1,5-anhydro-D-fructose reductase EC=1.1.1.292; ydiF (BMEI0021): putative CoA-transferase; crt (BMEI0022): putative enoyl-CoA hydratase; crt (BMEI0023): putative enoyl-CoA hydratase; aldh (BMEI0024): putative aldehyde dehydrogenase; BMEI0025: Glucose-methanol-choline (GMC) oxidoreductase:NAD binding site; fabG (BMEI0026): putative oxidoreductase; BMEI0027: Oxidoreductase, GMC family; BMEI0028: Oxidoreductase, GMC family; BMEI0029: Oxidoreductase, GMC family.
- PF06187. Sites: TAATTGGAACGTTCCAAGAC at -223 (score 5.8); CATTTGGAACGTTCTAAACT at -56 (score 5.9). Genes: PF06187 (BMEI0018): Protein of unknown function DUF993.
